MNXR154430: 1 Acyl glycerol 3 phosphate acyltransferase lactis specific specific

Reaction: 6 Cis Hexadec 2 enoyl acyl carrier protein + 88 Cis Octadec 2 enoyl acyl carrier protein + Cis Tetradec 2 enoyl acyl carrier protein + 2 1 Acyl sn glycerol 3 phosphate lactis specific + 26 Cyclopropanoyl octadecanoyl acyl carrier protein + 59 Hexadecanoyl acyl carrier protein + 2 Octadecanoyl acyl carrier protein + 18 Tetradecanoyl acyl carrier protein = 200 Acyl carrier Protein + 2 Phosphatidic acid Lactis specific
Not balanced or not checked.
Compounds:
- Cis Hexadec 2 enoyl acyl carrier protein (MNXM1091691; biggM:2chdeacp)
- Cis Octadec 2 enoyl acyl carrier protein (MNXM1091692; biggM:2cocdacp)
- Cis Tetradec 2 enoyl acyl carrier protein (MNXM1091693; biggM:2ctdeacp)
- 1 Acyl sn glycerol 3 phosphate lactis specific (MNXM1092529; biggM:agly3p_LLA)
- Cyclopropanoyl octadecanoyl acyl carrier protein (MNXM1092730; biggM:cpocdacp)
- Hexadecanoyl acyl carrier protein (MNXM1093139; biggM:hdeacp)
- Octadecanoyl acyl carrier protein (MNXM1093471; biggM:ocdacp)
- Tetradecanoyl acyl carrier protein (MNXM1094271; biggM:tdeacp)
- Acyl carrier Protein (MNXM1092519; biggM:acp)
- Phosphatidic acid Lactis specific (MNXM1093593; biggM:pa_LLA)

The same reaction in each source database:
- BiGG AGAT_LLA (1 Acyl glycerol 3 phosphate acyltransferase lactis specific specific): Acyl carrier Protein + 0.01 Phosphatidic acid  Lactis specific = 0.03 Cis Hexadec 2 enoyl acyl carrier protein + 0.44 Cis Octadec 2 enoyl acyl carrier protein + 0.005 Cis Tetradec 2 enoyl acyl carrier protein + 0.01 1 Acyl sn glycerol 3 phosphate  lactis specific + 0.13 Cyclopropanoyl octadecanoyl acyl carrier protein + 0.295 Hexadecanoyl acyl carrier protein + 0.01 Octadecanoyl acyl carrier protein + 0.09 Tetradecanoyl acyl carrier protein
